Pentose phosphate pathway in an organism that the file does not name
Subsystem of Published model iPP668, a genome-scale metabolic model of an organism that the file does not name. It holds 12 reactions.
The model file names no subsystems; reactions are grouped by the subsystem or pathway that their identifiers have in BiGG, VMH, KEGG or MetaCyc, so a group may be only a fragment of its pathway.

1. G6PDH2
   g6p + nadp -> 6pgl + h + nadph  (cytoplasm)

2. 6-phosphogluconolactonase (PGL), EC 3.1.1.31
   6pgl + h2o -> 6pgc + h  (cytoplasm)

3. Phosphogluconate dehydrogenase (GND), EC 1.1.1.351, 1.1.1.44
   6pgc + nadp -> co2 + nadph + ru5p-D  (cytoplasm)

4. Ribulose 5-phosphate 3-epimerase (RPE), EC 5.1.3.1
   ru5p-D <-> xu5p-D  (cytoplasm)

5. Transketolase (TKT1), EC 2.2.1.1
   r5p + xu5p-D <-> g3p + s7p  (cytoplasm)

6. Transaldolase (TALA), EC 2.2.1.2
   g3p + s7p <-> e4p + f6p  (cytoplasm)

7. Sedoheptulose 1,7-bisphosphate D-glyceraldehyde-3-phosphate-lyase (FBA3), EC 4.1.2, 4.1.2.13
   s17bp <-> dhap + e4p  (cytoplasm)

8. Transketolase (TKT2), EC 2.2.1.1
   e4p + xu5p-D <-> f6p + g3p  (cytoplasm)

9. Phosphofructokinase (s7p) (PFK_3), EC 2.7.1, 2.7.1.11
   atp + s7p -> adp + h + s17bp  (cytoplasm)

10. Ribose-5-phosphate isomerase (RPI), EC 5.3.1.6
   r5p <-> ru5p-D  (cytoplasm)

11. Glucose 6 phosphate dehydrogenase  endoplasmic reticulum (G6PDH2er), EC 1.1.1.363, 1.1.1.49
   g6p + nadp -> 6pgl + h + nadph  (endoplasmic reticulum)

12. Glucose 6 phosphate isomerase (G6PI), EC 5.1.3.15, 5.3.1.9
   g6p <-> g6p-B  (cytoplasm)